Organism: Homo sapiens
Source: scConnect, family

Members (6):
SLC38A10, SLC38A11, SLC38A6, SLC38A7, SLC38A8, SLC38A9

Category: Orphan SLC38 transporters